TTC17 (tetratricopeptide repeat domain 17)
Signalling relations curated in SPIKE. Organism: Homo sapiens.

- Upstream: MYC inhibits (-) TTC17 by transcription regulation. MYC putative target genes [Zeller 2006, PMID 17093053]